MNXR171495: reaction in the MetaNetX namespace

Reaction: anthranilate + H(+) + octanoate = N-octanoylanthranilate + H2O
Mass and charge balanced.
Compounds:
- anthranilate (MNXM188; chebi:16567), C7H6NO2, charge -1, SMILES NC1=C(C(=O)[O-])C=CC=C1
- H(+) (MNXM1; mnx:PROTON), H, charge 1, SMILES [H+]
- octanoate (MNXM750; chebi:25646), C8H15O2, charge -1, SMILES CCCCCCCC(=O)[O-]
- N-octanoylanthranilate (MNXM747303; chebi:143722), C15H20NO3, charge -1, SMILES CCCCCCCC(=O)NC1=CC=CC=C1C(=O)[O-]
- H2O (WATER; mnx:WATER), H2O, charge 0, SMILES [H]O[H]

The same reaction in each source database:
- Rhea 60356: N-octanoylanthranilate + H2O = anthranilate + octanoate + H(+)
